# SFPQ (splicing factor proline and glutamine rich)

Organism: Homo sapiens
Source: PhosphoSitePlus regulatory sites

Modified sites with a known effect (2):
- Y293 phosphorylation: RRPGEKTyTQRCRLF | function: intracellular localization | process: transcription, altered; cell growth, altered | other binding: RNA (induced) | note: relocalization from nucleus to cytoplasm | PMID 17537995
- T687 phosphorylation: PRGMGPGtPAGYGRG | function: molecular association, regulation | protein binding: BCLAF1 (induced); Trap150 (induced) | note: TRAP150-PSF interaction regulates CD45 splicing by blocking PSF from interacting with CD45 pre-mRNA in resting T cells | PMID 20932480

Protein type: Nuclear receptor co-regulator; RNA splicing; RNA-binding
UniProt: P23246
